(25R)-26-oxocholesterol (cpd32784) in ModelSEED biochemistry

formula C27H44O2, charge 0, mass 400.643; SMILES C[C@H](CCC[C@@H](C)C=O)[C@H]1CC[C@H]2[C@@H]3CC=C4C[C@@H](O)CC[C@]4(C)[C@H]3CC[C@]12C; InChIKey JUGXQEJPWDYOJV-YSQMORBQSA-N

Synonyms: (25R)-3beta-hydroxy-5-cholesten-26-al; (25R)-3beta-hydroxycholest-5-en-26-al; (3beta,25R)-3-hydroxycholest-5-en-26-al

MetaCyc CPD-19075; ChEBI 86096

Formed in:
- O2 + 2 H+ + 26-Hydroxycholesterol + 2 Reduced-ferredoxins <=> 2 H2O + 2 Oxidized-ferredoxins + (25R)-26-oxocholesterol (rxn41165)
- O2 + 2 H+ + 26-Hydroxycholesterol + 2 Reduced adrenodoxin <=> 2 H2O + 2 Oxidized adrenodoxin + (25R)-26-oxocholesterol (rxn52212)
Consumed in:
- O2 + H+ + 2 Reduced-ferredoxins + (25R)-26-oxocholesterol <=> H2O + 2 Oxidized-ferredoxins + (25R)-26-carboxycholesterol (rxn45645)
- O2 + H+ + 2 Reduced adrenodoxin + (25R)-26-oxocholesterol <=> H2O + 2 Oxidized adrenodoxin + (25R)-26-carboxycholesterol (rxn52047)